Reaction: beta-staphylobilin (MNXM1100364) + formaldehyde (MNXM1364673) + Fe(2+) (MNXM1370983) + 5 A (MNXM35) + 4 H2O (WATER) = 5 AH2 (MNXM1105763) + heme b (MNXM249) + 4 O2 (MNXM735438)
Not balanced or not checked.
Compounds:
- beta-staphylobilin (MNXM1100364; chebi:74362), C33H32N4O7, charge -2, SMILES C=CC1=C(/C=C2\NC(=O)C(C=C)=C2C)NC(C(=O)C2=C(C)C(CCC(=O)[O-])=C(/C=C3\NC(=O)C(C)=C3CCC(=O)[O-])N2)=C1C
- formaldehyde (MNXM1364673; chebi:16842), CH2O, charge 0, SMILES [H]C([H])=O
- Fe(2+) (MNXM1370983; chebi:29033), Fe, charge 2, SMILES [Fe+2]
- A (MNXM35; chebi:13193), H4*, charge 0, SMILES [H][*]([H])([H])[H]
- H2O (WATER; mnx:WATER), H2O, charge 0, SMILES [H]O[H]
- AH2 (MNXM1105763; chebi:17499), H4*, charge 0, SMILES [H][*]([H])([H])[H]
- heme b (MNXM249; chebi:60344), C34H30FeN4O4, charge -2, SMILES C=CC1=C(C)C2=CC3=C(C=C)C(C)=C4C=C5C(C)=C(CCC(=O)[O-])C6=[N+]5[Fe-2]5(N7C(=CC1=[N+]25)C(C)=C(CCC(=O)[O-])C7=C6)N43
- O2 (MNXM735438; chebi:15379), O2, charge 0, SMILES O=O

The same reaction in each source database:
- Rhea: heme b + 5 AH2 + 4 O2 + 2 H(+) = beta-staphylobilin + Fe(2+) + formaldehyde + 5 A + 4 H2O

Names: heme oxygenase (staphylobilin-producing)
EC numbers: 1.14.99.48 (heme oxygenase (staphylobilin-producing))
Source identifiers: Rhea 37363
MetaNetX MNXR167294
